MNXR105287: O antigen x20 core oligosaccharide lipid A exchange

Reaction: O-antigen-x20-core-oligosaccharide-lipid-A [side 1] = O-antigen-x20-core-oligosaccharide-lipid-A [side 2]
Mass and charge balanced. Transport between compartments.

The same reaction in each source database:
- BiGG EX_colipa20Oag_e (O antigen x20 core oligosaccharide lipid A exchange): O-antigen-x20-core-oligosaccharide-lipid-A [model boundary] = O-antigen-x20-core-oligosaccharide-lipid-A [extracellular]
- BiGG colipa20Oagtex (O antigen x20 core oligosaccharide lipid A transport periplasm to extracellular): O-antigen-x20-core-oligosaccharide-lipid-A [extracellular] = O-antigen-x20-core-oligosaccharide-lipid-A [periplasm]
